Vincristine
Sus scrofa, Comparative Toxicogenomics Database, MeSH D014750

Effects on cell and tissue processes:
- Vincristine results in decreased negative regulation of microtubule polymerization, in Cell-Free System (PMID 29407956)
